A KEGG ortholog group

Functional classification
* KEGG Orthology (KO) > Not Included in Pathway or Brite > Poorly characterized > General function prediction only

The ortholog described above: putative membrane protein
KEGG ortholog K08984
Symbol: yjdF

Genes in model organisms
* Escherichia coli K-12 MG1655: yjdF

Cross-references
* COG: COG3647
